MNXR136309: isopentadecanoyl-lipoteichoic acid synthesis (n=24), linked, N-acetylglucosamine substituted

Reaction: 24 UDP + Isopentadecanoyllipoteichoic acid (n=24), linked, N-acetyl-D-glucosamine = 24 UDP-N-acetyl-alpha-D-glucosamine + Isopentadecanoyllipoteichoic acid (n=24), linked, unsubstituted
Not balanced or not checked.
Compounds:
- UDP (MNXM1102128; chebi:58223), C9H11N2O12P2, charge -3, SMILES O=C1C=CN([C@@H]2O[C@H](COP(=O)([O-])OP(=O)([O-])[O-])[C@@H](O)[C@H]2O)C(=O)N1
- Isopentadecanoyllipoteichoic acid (n=24), linked, N-acetyl-D-glucosamine (MNXM8772; seedM:cpd15770)
- UDP-N-acetyl-alpha-D-glucosamine (MNXM1104529; chebi:57705), C17H25N3O17P2, charge -2, SMILES CC(=O)N[C@H]1[C@@H](OP(=O)([O-])OP(=O)([O-])OC[C@H]2O[C@@H](N3C=CC(=O)NC3=O)[C@H](O)[C@@H]2O)O[C@H](CO)[C@@H](O)[C@@H]1O
- Isopentadecanoyllipoteichoic acid (n=24), linked, unsubstituted (MNXM5794; seedM:cpd15752)
EC numbers: 2.7.8.-

The same reaction in each source database:
- ModelSEED rxn10313 (isopentadecanoyl-lipoteichoic acid synthesis (n=24), linked, N-acetylglucosamine substituted): 24 UDP-N-acetylglucosamine + Isopentadecanoyllipoteichoic acid (n=24), linked, unsubstituted = 24 UDP + Isopentadecanoyllipoteichoic acid (n=24), linked, N-acetyl-D-glucosamine
